A compound

Properties
  Formula: C9H10O5
  Exact mass: 198.0528
  Mol weight: 198.17

Reactions
  S-Adenosyl-L-methionine + 3,4-Dihydroxymandelate <=> S-Adenosyl-L-homocysteine + this compound (R04887, EC 2.1.1.6)
  3-Methoxy-4-hydroxyphenylglycolaldehyde + NAD+ + H2O <=> this compound + NADH + H+ (R04891, EC 1.2.1.5)
  3-Methoxy-4-hydroxyphenylglycolaldehyde + NADP+ + H2O <=> this compound + NADPH + H+ (R04892, EC 1.2.1.5)

Pathways
  Tyrosine metabolism (map00350)
  Metabolic pathways (map01100)

The compound described above: 3-Methoxy-4-hydroxymandelate
KEGG compound C05584
Also called: Vanillylmandelic acid

Cross-references
  CAS: 55-10-7
  PubChem: 7910
  ChEBI: 20106 27622
  NIKKAJI: J27.583B
